Physiome JSim model: Hund_Rudy_2004_0

MODEL NUMBER: 0396 MODEL NAME: Hund_Rudy_2004 SHORT DESCRIPTION: Rate Dependence and Regulation of Action Potential and Calcium Transient in a Ventricular Cell Model. Based on the Hund-Rudy 2004 model. Imported from the CellML version of the model. Model transcribed from CellML version, see notes at end. <component name="intracellular_currents"> <component name="transmembrane_currents"> <component name="Ions_n_reversal_potentials"> DETAILED DESCRIPTION:
In the paper described here, Thomas Hund and Yoram Rudy present a detailed, and physiologically realistic, mathematical model of a canine ventricular cell. Model simulations are able to recreate the rate-dependent phenomena associated with ion-channel kinetics, action potential properties, and calcium ion handling. The model is based on an epicardial myocyte because these cells contain the largest transient outward potassium current (when compared with endocardial or midmyocardial myocytes). The calcium/calmodulin-dependent protein kinase (CaMKII) regulatory pathway was embedded within the electrophysiological model, incorporating calcium-release formulation, calcium subspace, and dynamic chloride handling. Results from the model simulations revealed CaMKII is an important determinant of the rate dependence of the calcium transient, but not of the action potential duration, which depends instead on the ion-channel kinetics.
* Original CellML note: * This CellML version of the model has been checked in COR and * OpenCell. The units are consistent and the model runs to recreate * the published results. This is the tissue version of the model, * to use this model embedded within tissue, set the initial * value of the variable tissue in component Environment to 1.
SHORTCOMINGS/GENERAL COMMENTS: - This model was converted from the CellML version.
KEY WORDS: Action potential, LCC, calcium buffer, troponin, calmodulin, myocyte, CICR, electrophysiology, sodium, potassium, Calsequestrin, Calcium induced calcium release, Publication
REFERENCES: Thomas J. Hund and Yoram Rudy, Rate dependence and regulation of action potential and calcium transient in a canine cardiac ventricular cell model, 2004,Circ,110, 3168-3174. PubMedID: 15505083
Luo CH, Rudy Y. A dynamic model of the cardiac ventricular action potential, I: simulations of ionic currents and concentration changes. Circ Res. 1994;74:1071–1096.
REVISION HISTORY: Original Author : BEJ Date: 22/jun/17 Revised by: Date:19apr10 : description of revision
When citing JSim please use this reference: Butterworth E, Jardine BE, Raymond GM, Neal ML, Bassingthwaighte JB. JSim, an open-source modeling system for data analysis [v3; ref status: indexed, http://f1000r.es/3n0] F1000Research 2014, 2:288 (doi: 10.12688/f1000research.2-288.v3)


Rules and equations
- ICa_out = ICaL + ICab + IpCa - INaCa
- d(Ca_amt)/dt = ICa_out * AF / zca * 1e-06
- d(caion_amt)/dt = caiont * AF * 1e-06
- Ca_oAmt = Ca_o * Vout * 1e-06
- dKmPLB = dKmPLBmax * CaMKactive / (KmCaMK + CaMKactive)
- ageo = a * a * 6.28319 + a * l * 6.28319
- dJup = dJupmax * CaMKactive / (KmCaMK + CaMKactive)
- Acap = ageo * 2
- vmyo = vcell * 0.68
- vmito = vcell * 0.26
- vsr = vcell * 0.06
- iup = (dJup + 1) * iupmax * Ca_i / (Ca_i + Kmup - dKmPLB)
- vnsr = vcell * 0.0552
- ileak = iupmax * Ca_nsr / nsrmax
- vjsr = vcell * 0.0048
- vss = vcell * 0.02
- d(Ca_nsr)/dt = iup - itr * vjsr / vnsr - ileak
- AF = Acap / F
- Ca_buffcsqn = csqnbar * Ca_jsr / (Ca_jsr + kmcsqn)
- Ca_buffcmdn = cbar * Ca_i / (Ca_i + kmc)
- Ca_bufftrpn = tbar * Ca_i / (Ca_i + kmt)
- Ca_BuffBSR = BSRmax * Ca_ss / (Ca_ss + KmBSR)
- Ca_BuffBSL = BSLmax * Ca_ss / (Ca_ss + KmBSL)
- d(Ca_o)/dt = AF / Vout * ICa_out
- idiff = (Ca_ss - Ca_i) / 0.2
- d(V)/dt = (naiont + kiont + caiont + clont) * (-1)
- itr = (Ca_nsr - Ca_jsr) / 120
- INa = gNa * (V - ENa)
- CTNaCl = CTNaClmax * (ENa - ECl)^4 / ((ENa - ECl)^4 + 87.8251^4)
- CTKCl = CTKClmax * (EK - ECl) / (EK - ECl + 87.8251)
- i_Stim = {stim_amplitude if (time - past = stim_offset or time - past > stim_offset) and (time - past = stim_offset + stim_duration or time - past < stim_offset + stim_duration); otherwise 0}
- past = floor(time / stim_period) * stim_period
- ENa = ln(Na_o / Na_i) / FonRT
- GNa = {8.25 if tissue = 0; otherwise 8.25 * 4}
- gNa = GNa * m * m * m * H * J
- d(H)/dt = ah * (1 - H) - bh * H
- d(m)/dt = am * (1 - m) - bm * m
- d(J)/dt = aj * (1 - J) - bj * J
- am = 0.32 * 1 * (V + 47.13) / (1 - exp(0.1 * (V + 47.13) * (-1)))
- bm = 0.08 * exp(V / 11 * (-1))
- ah = {0 if V = 40 * (-1) or V > 40 * (-1); otherwise 0.135 * exp((80 + V) / 6.8 * (-1))}
- bh = {1 / (1 + exp((V + 10.66) / 11.1 * (-1))) * 7.69231 if V = 40 * (-1) or V > 40 * (-1); otherwise 3.56 * exp(0.079 * V) + 310000 * exp(0.35 * V)}
- aj = {0 if V = 40 * (-1) or V > 40 * (-1); otherwise (127140 * exp(0.2444 * V) * (-1) - 3.474e-05 * exp(0.04391 * V * (-1))) * 1 * (V + 37.78) / (1 + exp(0.311 * (V + 79.23)))}
- bj = {0.3 * exp(2.535e-07 * V * (-1)) / (1 + exp(0.1 * (V + 32) * (-1))) if V = 40 * (-1) or V > 40 * (-1); otherwise 0.1212 * exp(0.01052 * V * (-1)) / (1 + exp(0.1378 * (V + 40.14) * (-1)))}
- d(Ca_ss)/dt = bss * (ICaL * AF / vss * (-0.5) + irelcicr * vjsr / vss - idiff)
- d(d)/dt = (dss - d) / taud
- d(dp)/dt = (dpss - dp) / 10
- d(f)/dt = (fss - f) / tauf
- d(fca)/dt = (fcass - fca) / taufca
- d(fca2)/dt = (fca2ss - fca2) / taufca2
- d(f2)/dt = (f2ss - f2) / tauf2
- CaMKactive = CaMKbound + CaMKtrap
- ibarca = pca * (V - 15) * F * FonRT * (gacai * Ca_ss * exp((V - 15) * FonRT * 2) - gacao * Ca_o) / (exp((V - 15) * FonRT * 2) - 1) * 4
- dss = 1 / (1 + exp((V - 4) / 6.74 * (-1)))
- rv = exp(V / 300)
- ay = 25 * exp((V - 40) / 25) / (1 + exp((V - 40) / 25))
- by = 25 * exp((V + 90) / 25 * (-1)) / (1 + exp((V + 90) / 25 * (-1)))
- ay2 = 0.03 / (1 + exp((V + 60) / 5))
- by2 = 0.2 * exp((V + 25) / 5) / (1 + exp((V + 25) / 5))
- ay3 = 0.00225 / (1 + exp((V + 60) / 5))
- by3 = 0.1 * exp((V + 25) / 5) / (1 + exp((V + 25) / 5))
- d(ydv)/dt = ay * (1 - ydv) - by * ydv
- taud = 0.59 + 0.8 * exp(0.052 * (V + 13)) / (1 + exp(0.132 * (V + 13)))
- fss = 0.7 / (1 + exp((V + 17.12) / 7)) + 0.3
- f2ss = 0.77 / (1 + exp((V + 17.12) / 7)) + 0.23
- tauf = 1 / (exp((0.045 * (V - 9.6914))^2 * (-1)) * 0.2411 + 0.0529)
- tauf2 = 1 / (exp((0.059 * (V - 18.5726))^2 * (-1)) * 0.0423 + 0.0054)
- dpss = 9 - 8 / (1 + exp((V + 65) / 3.4 * (-1)))
- fcass = 0.3 / (1 - ICaL / 0.05) + 0.55 / (1 + Ca_ss / 0.003) + 0.15
- fca2ss = 1 / (1 - ICaL / 0.01)
- taufca = 10 * CaMKactive / (0.15 + CaMKactive) + 1 / (1 + Ca_ss / 0.003) + 0.5
- taufca2 = 300 / (1 + exp((ICaL * (-1) - 0.175) / 0.04)) + 125
- d(ydv2)/dt = ay2 * (1 - ydv2) - by2 * ydv2
- d(zdv)/dt = ay3 * (1 - zdv) - by3 * zdv
- d(Na_i)/dt = naiont * AF / vmyo * (-1) + CTNaCl
- sigma = (exp(Na_o / 67.3) - 1) * 0.142857
- fnak = 1 / (1 + exp(V * FonRT * (-0.1)) * 0.1245 + sigma * exp(V * FonRT * (-1)) * 0.0365)
- EK = ln(K_o / K_i) / FonRT
- ak1 = 1.02 / (1 + exp(0.2385 * (V - EK - 59.215)))
- bk1 = (0.49124 * exp(0.08032 * (V - EK + 5.476)) + 1 * exp(0.06175 * (V - EK - 594.31))) / (1 + exp(0.5143 * (V - EK + 4.753) * (-1)))
- gkr = 0.0138542 * sqrt(K_o / 5.4)
- r = 1 / (1 + exp((V + 10) / 15.4))
- d(xr)/dt = (xrss - xr) / tauxr
- xrss = 1 / (1 + exp((V + 10.085) / 4.25 * (-1)))
- tauxr = 1 / (0.0006 * (V - 1.7384) / (1 - exp(0.136 * (V - 1.7384) * (-1))) + 0.0003 * (V + 38.3608) / (exp(0.1522 * (V + 38.3608)) - 1))
- ca_i_NaCa = Ca_i * 1.5
- allo = 1 / (1 + (KmCa / ca_i_NaCa)^2)
- d(Ca_i)/dt = bmyo * ((ICab + IpCa - INaCa * 2) * AF / vmyo * (-0.5) + (ileak - iup) * vnsr / vmyo + idiff * vss / vmyo)
- gks = 0.0248975 * (1 + 0.6 / (1 + (3.8e-05 / Ca_i)^1.4))
- EKs = ln((K_o + prnak * Na_o) / (K_i + prnak * Na_i)) / FonRT
- xss = 1 / (1 + exp((V - 10.5) / 24.7 * (-1)))
- tauxs = 1 / (7.61e-05 * (V + 44.6) / (1 - exp(9.97 * (V + 44.6) * (-1))) + 0.00036 * (V - 0.55) / (exp(0.128 * (V - 0.55)) - 1))
- d(xs1)/dt = (xss - xs1) / tauxs
- d(xs2)/dt = (xss - xs2) / tauxs * 0.5
- num = Na_i^3 * Ca_o * exp(eta * V * FonRT) - Na_o^3 * ca_i_NaCa * exp((eta - 1) * V * FonRT)
- denom1 = 1 + ksat * exp((eta - 1) * V * FonRT)
- denom2 = KmCao * Na_i^3 + KmNao^3 * ca_i_NaCa + KmNai^3 * Ca_o * (1 + ca_i_NaCa / KmCai)
- denom3 = KmCai * Na_o^3 * (1 + (Na_i / KmNai)^3) + Na_i^3 * Ca_o + Na_o^3 * ca_i_NaCa
- d(Cl_i)/dt = clont * AF / vmyo + CTNaCl + CTKCl
- d(AA)/dt = (AAss - AA) / 1
- Ito2_max = PCl * V * F * FonRT * (Cl_i - Cl_o * exp(V * FonRT)) / (1 - exp(V * FonRT))
- AAss = 1 / (1 + Kmto2 / Ca_ss)
- ECl = ln(Cl_o / Cl_i) / FonRT * (-1)
- d(mL)/dt = amL * (1 - mL) - bmL * mL
- d(hL)/dt = (hLss - hL) / 600
- amL = 0.32 * 1 * (V + 47.13) / (1 - exp(0.1 * (V + 47.13) * (-1)))
- bmL = 0.08 * exp(V / 11 * (-1))
- hLss = 1 / (1 + exp((V + 91) / 6.1))
- d(K_i)/dt = kiont * AF / vmyo * (-1) + CTKCl
- d(Ca_jsr)/dt = bcsqn * (itr - irelcicr)
- Grel = 3000 * vg
- dro_inf = Ca_jsr^1.9 / (Ca_jsr^1.9 + (49.28 * Ca_ss / (Ca_ss + 0.0028))^1.9)
- ICaL = {d^dp * f * f2 * fca * fca2 * ibarca if tissue = 0; otherwise d * f * f2 * fca * fca2 * ibarca}
- dtau_rel = dtau_rel_max * CaMKactive / (KmCaMK + CaMKactive)
- IK1 = 0.5 * sqrt(K_o / 5.4) * ak1 / (ak1 + bk1) * (V - EK)
- ross = dro_inf / ((1 / ICaL)^2 + 1)
- IKp = 0.00276 * (V - EK) / (1 + exp((7.488 - V) / 5.98))
- riss = 1 / (1 + exp((Ca_ss - 0.0004 + 0.002 * cafac) / 2.5e-05))
- IKs = gks * xs1 * xs2 * (V - EKs)
- tauri = 3 + dtau_rel + (350 - dtau_rel) / (1 + exp((Ca_ss - 0.003 + 0.003 * cafac) / 0.0002))
- IKr = gkr * xr * r * (V - EK)
- irelcicr = Grel * ro * ri * (Ca_jsr - Ca_ss)
- IpCa = ibarpca * Ca_i / (kmpca + Ca_i)
- ICab = 1.99508e-07 * V * F * FonRT * (Ca_i * exp(V * FonRT * 2) - Ca_o * 0.341) / (exp(V * FonRT * 2) - 1) * 4
- INaCa = NCXmax * allo * num / (denom1 * (denom2 + denom3))
- INaK = ibarnak * fnak / (1 + (kmnai / Na_i)^2) * K_o / (K_o + kmko)
- Ito = gitodv * ydv^3 * ydv2 * zdv * rv * (V - EK)
- bcsqn = 1 / (1 + kmcsqn * csqnbar / (Ca_jsr + kmcsqn)^2)
- bmyo = 1 / (1 + cbar * kmc / (Ca_i + kmc)^2 + kmt * tbar / (Ca_i + kmt)^2)
- bss = 1 / (1 + BSRmax * KmBSR / (KmBSR + Ca_ss)^2 + BSLmax * KmBSL / (KmBSL + Ca_ss)^2)
- CaMKbound = CaMK0 * (1 - CaMKtrap) / (1 + Km / Ca_ss)
- Ito2 = Ito2_max * AA
- d(CaMKtrap)/dt = alphaCaMK * CaMKactive * (CaMKactive - CaMKtrap) - betaCaMK * CaMKtrap
- IClb = GClb * (V - ECl)
- INal = GNaL * mL^3 * hL * (V - ENa)
- d(ro)/dt = (ross - ro) / 3
- caiont = ICaL + ICab + IpCa - INaCa * 2
- naiont = INa + INaCa * 3 + INaK * 3 + INal
- d(ri)/dt = (riss - ri) / tauri
- kiont = IKr + IKs + IK1 + IKp - INaK * 2 + Ito + i_Stim * 0.5
- vg = {1 / (1 + exp((ibarca + 13) / 5)) if tissue = 0; otherwise 1}
- clont = IClb + Ito2 + i_Stim * 0.5
- cafac = 1 / (1 + exp((ICaL + 0.05) / 0.015))
- CaTot = (Ca_nsr * vnsr + Ca_jsr * vjsr + Ca_i * vmyo + Ca_ss * vss) * 1e-06
- vcell = 1000 * a * a * l * pi

Parameters
Ca_amt = 0 mmol; KmCa = 0.000125 mM; tbar = 0.07 mM; ibarnak = 0.61875 uA per uF; stim_offset = 0 ms; gitodv = 0.19 mS per uF; Ca_ss = 0.000122713 mM; Ca_o mM; kmpca = 0.0005 mM; Ca_i = 0.000121317 mM; CTNaClmax = 9.8443e-06 mM per ms; KmCao = 1.3 mM
KmCai = 0.0036 mM; KmCaMK = 0.15; GClb = 0.000225 mS per uF; Kmto2 = 0.1502 mM; kmcsqn = 0.8 mM; kmnai = 10 mM; csqnbar = 10 mM; Vout = 1 uL; hL = 0.261307; kmt = 0.0005 mM; cbar = 0.05 mM; CTKClmax = 7.0756e-06 mM per ms
gacao = 0.341; dJupmax = 0.75; kmc = 0.00238 mM; gacai = 1; FonRT = 0.0374359 per mV; BSLmax = 1.124 mM; xs2 = 0.0198906; xs1 = 0.0198831; betaCaMK = 0.00068 per ms; ro = 0; ksat = 0.27; zdv = 0.829206
ri = 0.862667; Na_o = 140 mM; dKmPLBmax = 0.00017 mM; Cl_o = 100 mM; Na_i = 12.9724 mM; stim_amplitude = -15 uA per uF; PCl = 4e-07 L per F ms; Cl_i = 15.5921 mM; AA = 0.000816605; NCXmax = 4.5 uA per uF; Ca_o_init = 1.8 mM; stim_period = 1000 ms
f2 = 0.992235; dp = 8.98231; zca = 2; KmNao = 87.5 mM; GNaL = 0.0065 mS per uF; ydv2 = 0.999965; CaMKtrap = 0.0211237; KmNai = 12.3 mM; Km = 0.0015 mM; iupmax = 0.004375 mM per ms; caion_amt = 0 mmol; pca = 0.000243 L per F ms
m = 0.00135654; fca2 = 0.893053; l = 0.01 cm; zna = 1; CaMK0 = 0.05; f = 0.999962; alphaCaMK = 0.05 per ms; d = 1.64013e-06; kmko = 1.5 mM; a = 0.0011 cm; BSRmax = 0.047 mM; V = -85.7818 mV
stim_duration = 3 ms; fca = 0.978366; J = 0.991925; H = 0.987318; F = 96485 C per mole; K_o = 5.4 mM; zk = 1; K_i = 135.47 mM; dtau_rel_max = 10 ms; tissue = 0; eta = 0.35; KmBSR = 0.00087 mM
Ca_nsr = 1.83282 mM; KmBSL = 0.0087 mM; nsrmax = 15 mM; ibarpca = 0.0575 uA per uF; Ca_jsr = 1.73758 mM; mL = 0.00135654; prnak = 0.01833; xr = 7.24074e-06; ydv = 0.0139708; Kmup = 0.00092 mM

Initial assignments
- Ca_o = Ca_o_init